Inflammation-induced muscle atrophy in LGMDR1
Inflammation-Linked Muscle Atrophy in Limb Girdle Muscular Dystrophy R1 (LGMDR1): Insights into Disease Mechanisms. Sukanya Banerjee, et al. Curr Issues Mol Biol. 2026 Apr;48(4). PMC13114790, F8

Overview of inflammation-induced muscle atrophy in LGMDR1. Inflammation may play an essential role in driving muscle atrophy in LGMDR1 patients. The current study showed a significant increase in the expression of pro-inflammatory cytokines—TNF-α, IL-1β, and IL-6 in muscle biopsies of LGMDR1 patients, as measured by qRT-PCR. Among these, only TNF-α expression was significantly increased in muscle tissue (qRT-PCR) and serum samples (by ELISA) of these patients, compared to controls. However, IL-1β level was not statistically significant in these patients. Additionally, IL-6 level was not significantly detectable in serum samples of these patients. This may be because of a lack of correlation between mRNA and protein abundance due to post-transcriptional regulation. Thus, the data suggest that TNF-α is a muscle-wasting factor in LGMDR1 patients. Blue indicates the NFκB pathway, pink indicates the AKT/FOXO signaling pathway, “P” denotes phosphorylation, and “p-” indicates the phosphorylated form of the indicated protein

Automatic matches of the figure's words to Homo sapiens gene names (unchecked): TNF, CAPN3, NFKB1, RELA, RELB, REL, NFKB2, AKT1, AKT2, AKT3, FOXO1, TRIM63
